Screening key microRNAs for castration-resistant prostate cancer based on miRNA/mRNA functional synergistic network
Screening key microRNAs for castration-resistant prostate cancer based on miRNA/mRNA functional synergistic network. Jin Zhu, et al. Oncotarget. 2015 Dec 22;6(41):43819-43830. PMC4791269, F5

Three enriched GeneGo pathways from Figure were retrieved and reconstructed, and the miRNA-mRNA regulation pairs were also appended. A. The AKT signaling pathway. The target genes and their related network of miR-218, miR-197, miR-145, miR-122, and let-7b were found to consist of PI3K and the AKT3 signaling network, which is part of the AKT signaling pathway. B. Influence of Ras and Rho proteins on the G1/S Transition. C. The role of the SCF complex in cell cycle regulation. MiR-218, miR-145, miR-197, miR-149, miR-122, and let-7b were indicated to influence the function of Ras and Rho proteins and the SCF complex and thus could contribute to the development of CRPC. D. The legend for the symbols included in these pathway maps.

Automatic matches of the figure's words to Homo sapiens gene names (unchecked): IKBKB, CS, AKT3, FOXO3, PCNA, MTOR, MYC, HRAS, RGL2, RALA, MDM2, CCNA2, E2F1, RHOA, CDK6, CDK4, CDC34, FBXW7
